MNXR189142: tRNA-uridine uracilmutase

Reaction: tRNA pseudouridine (MNXM1101896) = tRNA uridine (MNXM96319)
Mass and charge balanced.
Compounds:
- tRNA pseudouridine (MNXM1101896; seedM:cpd12182), C19H29N2O21P3*2, charge 0, SMILES [*][C@@H]1O[C@H](COP(=O)(O)O[C@H]2[C@@H](O)[C@H](C3=CNC(=O)NC3=O)O[C@@H]2COP(=O)(O)O[C@H]2[C@@H](O)[C@H]([*])O[C@@H]2COP(=O)(O)O)[C@@H](O)[C@H]1O
- tRNA uridine (MNXM96319; keggC:C00868), C19H29N2O21P3*2, charge 0, SMILES [*][C@@H]1O[C@H](COP(=O)(O)O[C@H]2[C@@H](O)[C@H](N3C=CC(=O)NC3=O)O[C@@H]2COP(=O)(O)O[C@H]2[C@@H](O)[C@H]([*])O[C@@H]2COP(=O)(O)O)[C@@H](O)[C@H]1O
EC numbers: 5.4.99.12 (tRNA pseudouridine(38-40) synthase)

The same reaction in each source database:
- ModelSEED rxn06298 (tRNA-uridine uracilmutase; R03020; tRNA pseudouridylate synthase I; tRNA-pseudouridine synthase I; tRNA-uridine isomerase): tRNA uridine = tRNA pseudouridine
- ModelSEED rxn29934 (tRNA-pseudouridine synthase I; TRNA-PSEUDOURIDINE-SYNTHASE-I-RXN.m; tRNA pseudouridylate synthase I; tRNA-uridine isomerase; tRNA-uridine uracilmutase): tRNA uridine = tRNA pseudouridine
